Reaction: 6-sulfo-D-quinovose = 6-deoxy-6-sulfo-D-fructose
Mass and charge balanced.
Compounds:
- 6-sulfo-D-quinovose (MNXM1372426; chebi:77132), C6H11O8S, charge -1, SMILES O=S(=O)([O-])C[C@H]1OC(O)[C@H](O)[C@@H](O)[C@@H]1O
- 6-deoxy-6-sulfo-D-fructose (MNXM145745; chebi:77133), C6H11O8S, charge -1, SMILES O=S(=O)([O-])C[C@H]1OC(O)(CO)[C@@H](O)[C@@H]1O

The same reaction in each source database:
- ModelSEED: sulfoquinovose = 6-deoxy-6-sulfo-D-fructose

Names: sulfoquinovose isomerase
EC numbers: 5.3.1.31 (sulfoquinovose isomerase)
Source identifiers: ModelSEED rxn48462
MetaNetX MNXR196390
